'de novo' GDP-L-fucose biosynthetic process (Dmel)
GO-CAM causal activity model. Organism: Drosophila melanogaster.
Gene products: Gfr, Gmd, Gmer, Gmppb

Activities:
1. GDP-L-fucose synthase activity, enabled by Gmer [PMID 16650000]
   GDP-4-dehydro-6-deoxy-alpha-D-mannose(2-) => GDP-beta-L-fucose(2-) [FB:FBrf0190476, PMID 16650000]
   occurs in: cytosol [GO_REF:0000024]
   part of: 'de novo' GDP-L-fucose biosynthetic process [PMID 16650000]
2. GDP-mannose 4,6-dehydratase activity, enabled by Gmd [PMID 16650000]
   GDP-alpha-D-mannose(2-) => GDP-4-dehydro-6-deoxy-alpha-D-mannose(2-) [FB:FBrf0190476, PMID 16650000]
   occurs in: cytosol [GO_REF:0000024]
   part of: 'de novo' GDP-L-fucose biosynthetic process [PMID 17329366]
3. GDP-fucose transmembrane transporter activity, enabled by Gfr [PMID 15530860]
   GDP-beta-L-fucose(2-) => GDP-beta-L-fucose(2-) (located in Golgi lumen) [FB:FBrf0179798, PMID 15530860]
   occurs in: Golgi membrane [PMID 22745127]
   part of: GDP-fucose import into Golgi lumen [PMID 22745127]
4. mannose-1-phosphate guanylyltransferase (GTP) activity, enabled by Gmppb [GO_REF:0000024]
   occurs in: cytosol [GO_REF:0000024]
   output: GDP-alpha-D-mannose(2-) [GO_REF:0000024]
   part of: GDP-mannose biosynthetic process [GO_REF:0000024]